Reaction: malonyl-CoA (MNXM1106093) + H(+) (MNXM1) + O-(S-decanoylpantetheine-4'-phosphoryl)-L-serine residue (MNXM728617) = CO2 (MNXM13) + CoA (MNXM727276) + O-(S-3-oxododecanoylpantetheine-4'-phosphoryl)-L-serine residue (MNXM728598)
Mass and charge balanced.

The same reaction in each source database:
- MetaCyc: a decanoyl-[acp] + malonyl-CoA + H+ => a 3-oxododecanoyl-[acp] + CO2 + coenzyme A
- MetaCyc: a decanoyl-[acp domain within a fatty acid synthase] + malonyl-CoA + H+ => a 3-oxododecanoyl-[acp domain within a fatty acid synthase] + CO2 + coenzyme A

Names: beta-ketoacyl-[acyl-carrier-protein] synthase I; fatty-acid synthase system; fatty-acyl-CoA synthase system
EC numbers: 2.3.1.41 (beta-ketoacyl-[acyl-carrier-protein] synthase I); 2.3.1.85 (fatty-acid synthase system); 2.3.1.86 (fatty-acyl-CoA synthase system)
Source identifiers: MetaCyc RXN-9652, MetaCyc RXN66-630
MetaNetX MNXR122925
